Pathway figure: Ionic type of C–S bond formation in nisin biosynthesis
Paper: Mini-Review: Ergothioneine and Ovothiol Biosyntheses, an Unprecedented Trans-Sulfur Strategy in Natural Product Biosynthesis. Nathchar Naowarojna, et al. Biochemistry. 2018 Jun 19;57(24):3309-3325. PMC6008215, F1

Caption: Ionic type of C–S bond formation in nisin biosynthesis. (A) Overall biosynthetic pathway of nisin. (B) NisC activates the cysteine thiol by coordinating to a Zn2+ ion, allowing nucleophilic attacks of the Dhb or Dha β-carbon position to give a thioether linkage.
